Organism: Homo sapiens

Regulation collected from pathway and interaction resources:
1. ATM (Serine-protein kinase ATM) inhibits [this gene product] [REACH, SIGNOR, Sparser; PMID 33101843]
2. BRD3 (Bromodomain-containing protein 3) acts on [this gene product] [HPRD, PhosphoPoint; PMID 12600283]
3. DENND4A (C-myc promoter-binding protein) inhibits [this gene product] [SPIKE; PMID 19111069]
4. SP1 (Transcription factor Sp1) induces transcription of [this gene product] [DoRothEA-A, ExTRI, HOCOMOCO, HTRI, HTRIdb, TRRUST, DoRothEA confidence A; PMID 16792505, 18778484, 19111069]
5. E2F6 (Transcription factor E2F6) induces transcription of [this gene product] [ExTRI, GEREDB, NTNU.Curated, TRRUST, DoRothEA confidence D; PMID 16792505]
6. FOXP3 (Forkhead box protein P3) regulates transcription of [this gene product] [HTRIdb; PMID 20554955]
7. MAX (Protein max) induces transcription of [this gene product] [ExTRI, TRRUST, DoRothEA confidence D; PMID 19111069]
8. MYC (Myc proto-oncogene protein) represses transcription of [this gene product] [DoRothEA-A, ExTRI, GEREDB, HTRI, HTRIdb, TRRUST, DoRothEA confidence A; PMID 19111069]
9. hsa-miR-200c targets the mRNA of [this gene product] [miRTarBase, ncRDeathDB; PMID 22015043]
10. hsa-miR-200c-5p targets the mRNA of [this gene product] [ncRDeathDB; PMID 22015043]
11. hsa-miR-300 targets the mRNA of [this gene product] [miRTarBase; PMID 26010572]
12. Phosphorylation at Ser263 by ATM [REACH, SIGNOR, Sparser; PMID 33101843]
13. Binding partners, no direction known: AGR2 [HPRD, SPIKE; PMID 16169070, 16713569]; BARD1 [HPRD, SPIKE; PMID 15383276, 16713569]; BHLHE40 [HPRD, SPIKE; PMID 16169070]; BTBD2 [HPRD, SPIKE; PMID 16169070]; DVL1 [Cui2007, HPRD, SPIKE, Wang; PMID 12941796]; FTH1 [HPRD, SPIKE; PMID 16169070]; H2BC21 [HINT, HPRD; PMID 12489984, 35271311]; H3-4 [HPRD, InnateDB; PMID 12489984]; H3C3 [HINT, InnateDB, SPIKE; PMID 12489984, 16265664]; H4C6 [HPRD, InnateDB, SPIKE; PMID 12489984]; HNRNPUL1 [HPRD, InnateDB, IntAct, Lit-BM-17, SPIKE; PMID 12489984]; IRF2 [InnateDB, Lit-BM-17; PMID 11025449]; LAMA4 [HPRD, SPIKE; PMID 16169070]; NEFL [HPRD, SPIKE; PMID 15383276, 16713569]; PAFAH1B3 [HPRD, SPIKE; PMID 16169070]; PSMD11 [HPRD, SPIKE; PMID 16169070]; RIF1 [HPRD, SPIKE; PMID 15383276]; RPLP1 [HPRD, SPIKE; PMID 16169070]; SERPINB9 [HPRD, SPIKE; PMID 16169070]

Intercellular roles and location: intracellular, receptor, transmembrane

Target: BRD7
Identifier: Q9NPI1
Protein name: Bromodomain-containing protein 7